CPS1: innate immunity interactions
Curated in InnateDB. Organism: Homo sapiens.

CPS1 interacts with ELAVL1 (physical association; CPS1 rna). anti bait coimmunoprecipitation, epithelial cell, cervical cancer cell line, PMID 19322201